MNXR106846: L-histidine:2-oxoglutarate aminotransferase

Reaction: 3-(imidazol-5-yl)pyruvate + L-glutamate = L-histidine + 2-oxoglutarate
Mass and charge balanced.
EC numbers: 2.6.1.38 (histidine transaminase)

The same reaction in each source database:
- KEGG R01161 (L-histidine:2-oxoglutarate aminotransferase): L-Histidine + 2-Oxoglutarate <=> Imidazol-5-yl-pyruvate + L-Glutamate
- MetaCyc HISTTRANSAM-RXN: L-histidine + 2-oxoglutarate <=> 3-(imidazol-5-yl)pyruvate + L-glutamate
- Rhea 16565: L-histidine + 2-oxoglutarate = 3-(imidazol-5-yl)pyruvate + L-glutamate
- ModelSEED rxn00862 (L-histidine:2-oxoglutarate aminotransferase; R01161; histidine aminotransferase; histidine transaminase; histidine-2-oxoglutarate aminotransferase): 2-Oxoglutarate + L-Histidine = L-Glutamate + Imidazole pyruvate
